t12dg_BS (cpd11458) in ModelSEED biochemistry

formula C5236H9672O2000, charge 0, mass 104504.0

Synonyms: triglucosyl-1,2 diacylglycerol

Formed in:
- 3 UDP-glucose + 0.01 1,2-Diacyl-sn-glycerol <=> 3 UDP + 3 H+ + 0.01 t12dg_BS (rxn05284)
- UDP-glucose + d12dg_BS <=> UDP + H+ + t12dg_BS (rxn12669)